Reaction: UDP-alpha-D-galactose:glycosaminoglycan D-galactosyltransferase
KEGG reaction R03981

Equation:
UDP-alpha-D-galactose + Glycosaminoglycan <=> UDP + D-Galactosylglycosaminoglycan

Compounds:
- UDP (C00015, C9H14N2O12P2)
- UDP-alpha-D-galactose (C00052, C15H24N2O17P2)
- Glycosaminoglycan (C02545)
- D-Galactosylglycosaminoglycan (C03942)

Substrate-product pairs:
- UDP / UDP-alpha-D-galactose (RC00005)

Enzymes:
- glycosaminoglycan galactosyltransferase (EC 2.4.1.74)
